MNXR156532: Lipopolysaccharide with a very long O-antigenconsisting of 15 repeat unitsgroup O:48 export

Reaction: Periplasmic lipopolysaccharide group O:48 with a very long O antigen polysaccharide (MNXM1092146) [side 1] = Periplasmic lipopolysaccharide group O:48 with a very long O antigen polysaccharide (MNXM1092146) [side 2]
Mass and charge balanced. Transport between compartments.

The same reaction in each source database:
- BiGG EX_LPS48_VL_e (Lipopolysaccharide with a very long O-antigenconsisting of 15 repeat unitsgroup O:48 export): Periplasmic lipopolysaccharide group O:48 with a very long O antigen polysaccharide [model boundary] = Periplasmic lipopolysaccharide group O:48 with a very long O antigen polysaccharide [extracellular]
- BiGG LPS48TVL (Lipopolysaccharide with very long O-antigen consisting of 100 repeat units group O:48 lpt translocase via ATP binding cassette): Periplasmic lipopolysaccharide group O:48 with a very long O antigen polysaccharide [extracellular] = Periplasmic lipopolysaccharide group O:48 with a very long O antigen polysaccharide [periplasm]
